1-hexadecylpyridinium (cpd34695) in ModelSEED biochemistry

formula C21H38N, charge 1, mass 304.538; SMILES CCCCCCCCCCCCCCCC[n+]1ccccc1; InChIKey NEUSVAOJNUQRTM-UHFFFAOYSA-N

Synonyms: cetylpyridinium

MetaCyc CPD-20888

Formed in:
- H+ [outside] + 1-hexadecylpyridinium [inside] <=> H+ [inside] + 1-hexadecylpyridinium [outside] (rxn44905)